Complex: Collagen type XXV trimer, variant 2
Organism: Homo sapiens
Complex Portal accession: CPX-390
Also called: Type XXV collagen
Assembly: Homotrimer

Type II orientated transmembrane collagen. Inhibits fibrillization of beta amyloid peptide during the elongation phase. Has also been shown to assemble amyloid fibrils into protease-resistant aggregates. Binds heparin.

Properties: Triple-helices consisting of about 1000 amino acids per chain forming a coiled coil structure. Each polypeptide forms a left-handed helix in which every third residue, glycine, comes into the centre of the superhelix.

Gene Ontology: extracellular matrix structural constituent (GO:0005201); collagen type XXV trimer (GO:1990327); heparin binding (GO:0008201); beta-amyloid binding (GO:0001540)

Components:
COL25A1 (Collagen alpha-1(XXV) chain, UniProt Q9BXS0-2), 3 copies

Evidence: biological system reconstruction evidence based on inference from background scientific knowledge used in manual assertion (ECO:0005547)
References: PMID 1916105, PMID 17876790